NSMCE1: pathway-derived functional interactions
Reactome functional interaction network. Organism: Homo sapiens.

NSMCE1 acts on [catalysis] RAD21, SMC1A, SMC3, STAG1, STAG2, SUMO1, UBE2I.
NSMCE1 is functionally linked, without direction, to [same complex] EID3, NSMCE2, NSMCE3, NSMCE4A, SMC5, SMC6.